Curated chemical-gene interactions, Comparative Toxicogenomics Database
Organism: Homo sapiens

Effects on cell and tissue processes:
- [aristolochic acid I affects cellular metabolic process] which results in increased abundance of the compound, in Kidney, Cell Line (PMID 33212167)

Compound: 2-C-methylerythritol 4-phosphate (MeSH C114232)
